BMS 961
organism not stated, Comparative Toxicogenomics Database, MeSH C514178

Interactions in context:
- BMS 961 binds to and results in increased activity of RARG protein (PMID 18703560)
